Escherichia phage DNA topoisomerase small subunit
KEGG ortholog K26042
Symbol: gp60
EC: 5.6.2.2

[Functional classification]
KEGG Orthology (KO) > Brite Hierarchies > Viral protein families > Viral proteins
Enzymes > 5. Isomerases > 5.6  Isomerases altering macromolecular conformation > 5.6.2  Enzymes altering nucleic acid conformation > 5.6.2.2  DNA topoisomerase (ATP-hydrolysing)
Viral proteins > dsDNA viruses (phages) > Escherichia phage

[Cross-references]
GO: 0003918

[References]
Huang WM et al. A persistent untranslated sequence within bacteriophage T4 DNA topoisomerase gene 60. Science 239:1005-12 (1988) PMID:2830666
Stetler GL et al. T4 DNA-delay proteins, required for specific DNA replication, form a complex that has ATP-dependent DNA topoisomerase activity. Proc Natl Acad Sci U S A 76:3737-41 (1979) PMID:226976
